A KEGG ortholog group

Diseases:
Juvenile absence epilepsy (H02216)
Juvenile myoclonic epilepsy (H02217)

Functional classification:
KEGG Orthology (KO) > Brite Hierarchies > Protein families: signaling and cellular processes > Cilium and associated proteins
KEGG Orthology (KO) > Brite Hierarchies > Protein families: signaling and cellular processes > Cytoskeleton proteins
KEGG Orthology (KO) > Brite Hierarchies > Protein families: signaling and cellular processes > Domain-containing proteins not elsewhere classified
Cilium and associated proteins > Motile cilia and associated proteins > Other motile cilia associated proteins
Cytoskeleton proteins > Eukaryotic cytoskeleton proteins > Microtubules > Tubulin-binding proteins > Microtubule-associated proteins (MAPs)
Domain-containing proteins not elsewhere classified > EF-hand domain-containing proteins > Other EF-hand domain-containing proteins

This ortholog is EF-hand domain-containing protein 1.
KEGG ortholog K23029
Symbol: EFHC1

Genes in model organisms:
Homo sapiens (human): EFHC1
Mus musculus (house mouse): Efhc1
Rattus norvegicus (rat): Efhc1
Danio rerio (zebrafish): efhc1

Cross-references:
GO: 0043014

References:
Suzuki T et al. Mutations in EFHC1 cause juvenile myoclonic epilepsy. Nat Genet 36:842-9 (2004) doi:10.1038/ng1393
